iYL1228: Transport, Inner Membrane
Organism: Klebsiella pneumoniae subsp. pneumoniae MGH 78578
93 reactions and 101 genes.

1. 1,3-propanediol transporter (facilitated diffusion, periplasm)
   1,3-Propanediol [periplasm] <-> 1,3-Propanediol [cytosol]

2. 2,3-diaminopropionate transport in via proton symport
   2,3-diaminopropionate [periplasm] + H+ [periplasm] -> 2,3-diaminopropionate [cytosol] + H+ [cytosol]

3. Adenine transport via proton symport (reversible) (periplasm)
   Adenine [periplasm] + H+ [periplasm] <-> Adenine [cytosol] + H+ [cytosol]
   Genes: yicE [KPN_04013]

4. Cytosine transport in via proton symport (periplasm)
   Cytosine [periplasm] + H+ [periplasm] -> Cytosine [cytosol] + H+ [cytosol]
   Genes: KPN_00633

5. D-cysteine uptake via ABC system (periplasm)
   ATP C10H12N5O13P3 [cytosol] + D-Cysteine [periplasm] + H2O [cytosol] -> ADP C10H12N5O10P2 [cytosol] + D-Cysteine [cytosol] + H+ [cytosol] + Phosphate [cytosol]

6. Dihydroxyacetone transport via facilitated diffusion (periplasm)
   Dihydroxyacetone [periplasm] <-> Dihydroxyacetone [cytosol]

7. Guanine transport in via proton symport (periplasm)
   Guanine [periplasm] + H+ [periplasm] -> Guanine [cytosol] + H+ [cytosol]
   Genes: yicE [KPN_04013]

8. D-methionine transport via ABC system (periplasm)
   ATP C10H12N5O13P3 [cytosol] + H2O [cytosol] + D-Methionine [periplasm] -> ADP C10H12N5O10P2 [cytosol] + H+ [cytosol] + D-Methionine [cytosol] + Phosphate [cytosol]
   Genes: metQ [KPN_00211] and metN [KPN_00213] and metI [KPN_00212]

9. L-methionine transport via ABC system (periplasm)
   ATP C10H12N5O13P3 [cytosol] + H2O [cytosol] + L-Methionine [periplasm] -> ADP C10H12N5O10P2 [cytosol] + H+ [cytosol] + L-Methionine [cytosol] + Phosphate [cytosol]
   Genes: metQ [KPN_00211] and metN [KPN_00213] and metI [KPN_00212]

10. Nitrious oxide transport (diffusion)
   Nitrous oxide [periplasm] <-> Nitrous oxide [cytosol]
   Genes: KPN_SPONT

11. Nicotinic acid uptake (periplasm)
   Nicotinate [periplasm] -> Nicotinate [cytosol]

12. S-methylmethionine permease (periplasm)
   H+ [periplasm] + S-Methyl-L-methionine [periplasm] -> H+ [cytosol] + S-Methyl-L-methionine [cytosol]
   Genes: mmuP [KPN_00309]

13. Mannitol transport via PEP:Pyr PTS (periplasm)
   D-Mannitol [periplasm] + Phosphoenolpyruvate [cytosol] -> D-Mannitol 1-phosphate [cytosol] + Pyruvate [cytosol]
   Genes: ptsI [KPN_02763] and mtlA [KPN_03942] and ptsH [KPN_02762]

14. Manganese (Mn+2) transport in via proton symport (periplasm)
   H+ [periplasm] + Manganese [periplasm] -> H+ [cytosol] + Manganese [cytosol]
   Genes: mntH [KPN_02743]

15. Methanesulfonate transport via ABC system (periplasm)
   ATP C10H12N5O13P3 [cytosol] + H2O [cytosol] + Methanesulfonate [periplasm] -> ADP C10H12N5O10P2 [cytosol] + H+ [cytosol] + Methanesulfonate [cytosol] + Phosphate [cytosol]
   Genes: ssuA [KPN_00972] and ssuC [KPN_00970] and ssuB [KPN_00969]

16. NMN permease (periplasm)
   NMN C11H14N2O8P [periplasm] -> NMN C11H14N2O8P [cytosol]
   Genes: pnuC [KPN_00755]

17. NO transport (diffusion)
   Nitric oxide [periplasm] <-> Nitric oxide [cytosol]
   Genes: KPN_SPONT

18. Ornithine transport via ABC system (periplasm), EC 3.6.3.21
   ATP C10H12N5O13P3 [cytosol] + H2O [cytosol] + Ornithine [periplasm] -> ADP C10H12N5O10P2 [cytosol] + H+ [cytosol] + Ornithine [cytosol] + Phosphate [cytosol]
   Genes: argT [KPN_02700] and hisQ [KPN_02698] and hisM [KPN_02697] and hisP [KPN_02696]

19. Orotate transport via proton symport (2 H) (periplasm)
   2 H+ [periplasm] + Orotate C5H3N2O4 [periplasm] -> 2 H+ [cytosol] + Orotate C5H3N2O4 [cytosol]
   Genes: dctA [KPN_03878]

20. Phosphatidate transport via ABC system (n-C12:0, periplasm)
   ATP C10H12N5O13P3 [cytosol] + H2O [cytosol] + 1,2-didodecanoyl-sn-glycerol 3-phosphate [cytosol] -> ADP C10H12N5O10P2 [cytosol] + H+ [cytosol] + 1,2-didodecanoyl-sn-glycerol 3-phosphate [periplasm] + Phosphate [cytosol]
   Genes: msbA [KPN_00941]

21. Phosphatidate transport via ABC system (n-C14:0, periplasm)
   ATP C10H12N5O13P3 [cytosol] + H2O [cytosol] + 1,2-ditetradecanoyl-sn-glycerol 3-phosphate [cytosol] -> ADP C10H12N5O10P2 [cytosol] + H+ [cytosol] + 1,2-ditetradecanoyl-sn-glycerol 3-phosphate [periplasm] + Phosphate [cytosol]
   Genes: msbA [KPN_00941]

22. Phosphatidate transport via ABC system (n-C14:1, periplasm)
   ATP C10H12N5O13P3 [cytosol] + H2O [cytosol] + 1,2-ditetradec-7-enoyl-sn-glycerol 3-phosphate [cytosol] -> ADP C10H12N5O10P2 [cytosol] + H+ [cytosol] + 1,2-ditetradec-7-enoyl-sn-glycerol 3-phosphate [periplasm] + Phosphate [cytosol]
   Genes: msbA [KPN_00941]

23. Phosphatidate transport via ABC system (n-C16:0, periplasm)
   ATP C10H12N5O13P3 [cytosol] + H2O [cytosol] + 1,2-dihexadecanoyl-sn-glycerol 3-phosphate [cytosol] -> ADP C10H12N5O10P2 [cytosol] + H+ [cytosol] + 1,2-dihexadecanoyl-sn-glycerol 3-phosphate [periplasm] + Phosphate [cytosol]
   Genes: msbA [KPN_00941]

24. Phosphatidate transport via ABC system (n-C16:1, periplasm)
   ATP C10H12N5O13P3 [cytosol] + H2O [cytosol] + 1,2-dihexadec-9-enoyl-sn-glycerol 3-phosphate [cytosol] -> ADP C10H12N5O10P2 [cytosol] + H+ [cytosol] + 1,2-dihexadec-9-enoyl-sn-glycerol 3-phosphate [periplasm] + Phosphate [cytosol]
   Genes: msbA [KPN_00941]

25. Phosphatidate transport via ABC system (n-C18:0, periplasm)
   ATP C10H12N5O13P3 [cytosol] + H2O [cytosol] + 1,2-dioctadecanoyl-sn-glycerol 3-phosphate [cytosol] -> ADP C10H12N5O10P2 [cytosol] + H+ [cytosol] + 1,2-dioctadecanoyl-sn-glycerol 3-phosphate [periplasm] + Phosphate [cytosol]
   Genes: msbA [KPN_00941]

26. Phosphatidate transport via ABC system (n-C18:1, periplasm)
   ATP C10H12N5O13P3 [cytosol] + H2O [cytosol] + 1,2-dioctadec-11-enoyl-sn-glycerol 3-phosphate [cytosol] -> ADP C10H12N5O10P2 [cytosol] + H+ [cytosol] + 1,2-dioctadec-11-enoyl-sn-glycerol 3-phosphate [periplasm] + Phosphate [cytosol]
   Genes: msbA [KPN_00941]

27. Phosphatidylethanolamine transport via ABC system (n-C12:0, periplasm)
   ATP C10H12N5O13P3 [cytosol] + H2O [cytosol] + Phosphatidylethanolamine (didodecanoyl, n-C12:0) [cytosol] -> ADP C10H12N5O10P2 [cytosol] + H+ [cytosol] + Phosphatidylethanolamine (didodecanoyl, n-C12:0) [periplasm] + Phosphate [cytosol]
   Genes: msbA [KPN_00941]

28. Phosphatidylethanolamine transport via ABC system (n-C14:0, periplasm)
   ATP C10H12N5O13P3 [cytosol] + H2O [cytosol] + Phosphatidylethanolamine (ditetradecanoyl, n-C14:0) [cytosol] -> ADP C10H12N5O10P2 [cytosol] + H+ [cytosol] + Phosphatidylethanolamine (ditetradecanoyl, n-C14:0) [periplasm] + Phosphate [cytosol]
   Genes: msbA [KPN_00941]

29. Phosphatidylethanolamine transport via ABC system (n-C14:1, periplasm)
   ATP C10H12N5O13P3 [cytosol] + H2O [cytosol] + Phosphatidylethanolamine (ditetradec-7-enoyl, n-C14:1) [cytosol] -> ADP C10H12N5O10P2 [cytosol] + H+ [cytosol] + Phosphatidylethanolamine (ditetradec-7-enoyl, n-C14:1) [periplasm] + Phosphate [cytosol]
   Genes: msbA [KPN_00941]

30. Phosphatidylethanolamine transport via ABC system (n-C16:0, periplasm)
   ATP C10H12N5O13P3 [cytosol] + H2O [cytosol] + Phosphatidylethanolamine (dihexadecanoyl, n-C16:0) [cytosol] -> ADP C10H12N5O10P2 [cytosol] + H+ [cytosol] + Phosphatidylethanolamine (dihexadecanoyl, n-C16:0) [periplasm] + Phosphate [cytosol]
   Genes: msbA [KPN_00941]

31. Phosphatidylethanolamine transport via ABC system (n-C16:1, periplasm)
   ATP C10H12N5O13P3 [cytosol] + H2O [cytosol] + Phosphatidylethanolamine (dihexadec-9enoyl, n-C16:1) [cytosol] -> ADP C10H12N5O10P2 [cytosol] + H+ [cytosol] + Phosphatidylethanolamine (dihexadec-9enoyl, n-C16:1) [periplasm] + Phosphate [cytosol]
   Genes: msbA [KPN_00941]

32. Phosphatidylethanolamine transport via ABC system (n-C18:0, periplasm)
   ATP C10H12N5O13P3 [cytosol] + H2O [cytosol] + Phosphatidylethanolamine (dioctadecanoyl, n-C18:0) [cytosol] -> ADP C10H12N5O10P2 [cytosol] + H+ [cytosol] + Phosphatidylethanolamine (dioctadecanoyl, n-C18:0) [periplasm] + Phosphate [cytosol]
   Genes: msbA [KPN_00941]

33. Phosphatidylethanolamine transport via ABC system (n-C18:1, periplasm)
   ATP C10H12N5O13P3 [cytosol] + H2O [cytosol] + Phosphatidylethanolamine (dioctadec-11-enoyl, n-C18:1) [cytosol] -> ADP C10H12N5O10P2 [cytosol] + H+ [cytosol] + Phosphatidylethanolamine (dioctadec-11-enoyl, n-C18:1) [periplasm] + Phosphate [cytosol]
   Genes: msbA [KPN_00941]

34. Phosphatidylglycerol transport via ABC system (n-C12:0, periplasm)
   ATP C10H12N5O13P3 [cytosol] + H2O [cytosol] + Phosphatidylglycerol (didodecanoyl, n-C12:0) [cytosol] -> ADP C10H12N5O10P2 [cytosol] + H+ [cytosol] + Phosphatidylglycerol (didodecanoyl, n-C12:0) [periplasm] + Phosphate [cytosol]
   Genes: msbA [KPN_00941]

35. Phosphatidylglycerol transport via ABC system (n-C14:0, periplasm)
   ATP C10H12N5O13P3 [cytosol] + H2O [cytosol] + Phosphatidylglycerol (ditetradecanoyl, n-C14:0) [cytosol] -> ADP C10H12N5O10P2 [cytosol] + H+ [cytosol] + Phosphatidylglycerol (ditetradecanoyl, n-C14:0) [periplasm] + Phosphate [cytosol]
   Genes: msbA [KPN_00941]

36. Phosphatidylglycerol transport via ABC system (n-C14:1, periplasm)
   ATP C10H12N5O13P3 [cytosol] + H2O [cytosol] + Phosphatidylglycerol (ditetradec-7-enoyl, n-C14:1) [cytosol] -> ADP C10H12N5O10P2 [cytosol] + H+ [cytosol] + Phosphatidylglycerol (ditetradec-7-enoyl, n-C14:1) [periplasm] + Phosphate [cytosol]
   Genes: msbA [KPN_00941]

37. Protoheme transport via ABC system (periplasm), EC 3.6.3.41
   ATP C10H12N5O13P3 [cytosol] + H2O [cytosol] + Protoheme C34H30FeN4O4 [cytosol] -> ADP C10H12N5O10P2 [cytosol] + H+ [cytosol] + Protoheme C34H30FeN4O4 [periplasm] + Phosphate [cytosol]
   Genes: ccmB [KPN_02080] and ccmA [KPN_02081] and ccmC [KPN_02079]

38. Phosphatidylglycerol transport via ABC system (n-C16:0, periplasm)
   ATP C10H12N5O13P3 [cytosol] + H2O [cytosol] + Phosphatidylglycerol (dihexadecanoyl, n-C16:0) [cytosol] -> ADP C10H12N5O10P2 [cytosol] + H+ [cytosol] + Phosphatidylglycerol (dihexadecanoyl, n-C16:0) [periplasm] + Phosphate [cytosol]
   Genes: msbA [KPN_00941]

39. Phosphatidylglycerol transport via ABC system (n-C16:1, periplasm)
   ATP C10H12N5O13P3 [cytosol] + H2O [cytosol] + Phosphatidylglycerol (dihexadec-9-enoyl, n-C16:1) [cytosol] -> ADP C10H12N5O10P2 [cytosol] + H+ [cytosol] + Phosphatidylglycerol (dihexadec-9-enoyl, n-C16:1) [periplasm] + Phosphate [cytosol]
   Genes: msbA [KPN_00941]

40. L-phenylalanine reversible transport via proton symport (periplasm)
   H+ [periplasm] + L-Phenylalanine [periplasm] <-> H+ [cytosol] + L-Phenylalanine [cytosol]
   Genes: KPN_00537 or aroP [KPN_00116]

41. Phosphatidylglycerol transport via ABC system (n-C18:0, periplasm)
   ATP C10H12N5O13P3 [cytosol] + H2O [cytosol] + Phosphatidylglycerol (dioctadecanoyl, n-C18:0) [cytosol] -> ADP C10H12N5O10P2 [cytosol] + H+ [cytosol] + Phosphatidylglycerol (dioctadecanoyl, n-C18:0) [periplasm] + Phosphate [cytosol]
   Genes: msbA [KPN_00941]

42. Phosphatidylglycerol transport via ABC system (n-C18:1, periplasm)
   ATP C10H12N5O13P3 [cytosol] + H2O [cytosol] + Phosphatidylglycerol (dioctadec-11-enoyl, n-C18:1) [cytosol] -> ADP C10H12N5O10P2 [cytosol] + H+ [cytosol] + Phosphatidylglycerol (dioctadec-11-enoyl, n-C18:1) [periplasm] + Phosphate [cytosol]
   Genes: msbA [KPN_00941]

43. Phosphatidylglycerophosphate transport via ABC system (n-C12:0, periplasm)
   ATP C10H12N5O13P3 [cytosol] + H2O [cytosol] + Phosphatidylglycerophosphate (didodecanoyl, n-C12:0) [cytosol] -> ADP C10H12N5O10P2 [cytosol] + H+ [cytosol] + Phosphatidylglycerophosphate (didodecanoyl, n-C12:0) [periplasm] + Phosphate [cytosol]
   Genes: msbA [KPN_00941]

44. Phosphatidylglycerophosphate transport via ABC system (n-C14:0, periplasm)
   ATP C10H12N5O13P3 [cytosol] + H2O [cytosol] + Phosphatidylglycerophosphate (ditetradecanoyl, n-C14:0) [cytosol] -> ADP C10H12N5O10P2 [cytosol] + H+ [cytosol] + Phosphatidylglycerophosphate (ditetradecanoyl, n-C14:0) [periplasm] + Phosphate [cytosol]
   Genes: msbA [KPN_00941]

45. Phosphatidylglycerophosphate transport via ABC system (n-C14:1, periplasm)
   ATP C10H12N5O13P3 [cytosol] + H2O [cytosol] + Phosphatidylglycerophosphate (ditetradec-7-enoyl, n-C14:1) [cytosol] -> ADP C10H12N5O10P2 [cytosol] + H+ [cytosol] + Phosphatidylglycerophosphate (ditetradec-7-enoyl, n-C14:1) [periplasm] + Phosphate [cytosol]
   Genes: msbA [KPN_00941]

46. Phosphatidylglycerophosphate transport via ABC system (n-C16:0, periplasm)
   ATP C10H12N5O13P3 [cytosol] + H2O [cytosol] + Phosphatidylglycerophosphate (dihexadecanoyl, n-C16:0) [cytosol] -> ADP C10H12N5O10P2 [cytosol] + H+ [cytosol] + Phosphatidylglycerophosphate (dihexadecanoyl, n-C16:0) [periplasm] + Phosphate [cytosol]
   Genes: msbA [KPN_00941]

47. Phosphatidylglycerophosphate transport via ABC system (n-C16:1, periplasm)
   ATP C10H12N5O13P3 [cytosol] + H2O [cytosol] + Phosphatidylglycerophosphate (dihexadec-9-enoyl, n-C16:1) [cytosol] -> ADP C10H12N5O10P2 [cytosol] + H+ [cytosol] + Phosphatidylglycerophosphate (dihexadec-9-enoyl, n-C16:1) [periplasm] + Phosphate [cytosol]
   Genes: msbA [KPN_00941]

48. Phosphatidylglycerophosphate transport via ABC system (n-C18:0, periplasm)
   ATP C10H12N5O13P3 [cytosol] + H2O [cytosol] + Phosphatidylglycerophosphate (dioctadecanoyl, n-C18:0) [cytosol] -> ADP C10H12N5O10P2 [cytosol] + H+ [cytosol] + Phosphatidylglycerophosphate (dioctadecanoyl, n-C18:0) [periplasm] + Phosphate [cytosol]
   Genes: msbA [KPN_00941]

49. Phosphatidylglycerophosphate transport via ABC system (n-C18:1, periplasm)
   ATP C10H12N5O13P3 [cytosol] + H2O [cytosol] + Phosphatidylglycerophosphate (dioctadec-11-enoyl, n-C18:1) [cytosol] -> ADP C10H12N5O10P2 [cytosol] + H+ [cytosol] + Phosphatidylglycerophosphate (dioctadec-11-enoyl, n-C18:1) [periplasm] + Phosphate [cytosol]
   Genes: msbA [KPN_00941]

50. Pantothenate sodium symporter (periplasm)
   Sodium [periplasm] + (R)-Pantothenate [periplasm] -> Sodium [cytosol] + (R)-Pantothenate [cytosol]
   Genes: panF [KPN_03667]

51. Propanal transport via channel (periplasm)
   Propanal [cytosol] <-> Propanal [periplasm]

52. Na+/Propionate symporter (periplasm)
   Sodium [periplasm] + Propionate (n-C3:0) [periplasm] -> Sodium [cytosol] + Propionate (n-C3:0) [cytosol]
   Genes: putP [KPN_01042]

53. D-ribose transport via ABC system (periplasm), EC 3.6.3.17
   ATP C10H12N5O13P3 [cytosol] + H2O [cytosol] + D-Ribose [periplasm] -> ADP C10H12N5O10P2 [cytosol] + H+ [cytosol] + Phosphate [cytosol] + D-Ribose [cytosol]
   Genes: (rbsD [KPN_04153] and rbsB [KPN_04156] and rbsA [KPN_04154] and rbsC [KPN_04155]) or (yjfF [KPN_04625] and ytfQ [KPN_04622] and ytfT [KPN_04624] and ytfR [KPN_04623])

54. Putrescine transport via ABC system (periplasm), EC 3.6.3.31
   ATP C10H12N5O13P3 [cytosol] + H2O [cytosol] + Putrescine [periplasm] -> ADP C10H12N5O10P2 [cytosol] + H+ [cytosol] + Phosphate [cytosol] + Putrescine [cytosol]
   Genes: (potH [KPN_00887] and potG [KPN_00886] and potI [KPN_00888] and potF [KPN_00885]) or (ydcT [KPN_01927] and ydcV [KPN_01925] and ydcS [KPN_01928] and ydcU [KPN_01926]) or (potA [KPN_01132] and potC [KPN_01130] and potB [KPN_01131] and potD [KPN_01129])

55. L-rhamnose transport via proton symport (periplasm)
   H+ [periplasm] + L-Rhamnose [periplasm] -> H+ [cytosol] + L-Rhamnose [cytosol]
   Genes: rhaT [KPN_04216]

56. Putrescine transport in via proton symport
   H+ [periplasm] + Putrescine [periplasm] -> H+ [cytosol] + Putrescine [cytosol]
   Genes: KPN_01022

57. D-sorbitol transport via PEP:Pyr PTS (periplasm)
   Phosphoenolpyruvate [cytosol] + D-Sorbitol [periplasm] -> Pyruvate [cytosol] + D-Sorbitol 6-phosphate [cytosol]
   Genes: srlA [KPN_03037] and srlE [KPN_03038] and ptsI [KPN_02763] and srlB [KPN_03039] and ptsH [KPN_02762]

58. L-serine reversible transport via proton symport (periplasm)
   H+ [periplasm] + L-Serine [periplasm] <-> H+ [cytosol] + L-Serine [cytosol]
   Genes: sdaC [KPN_03139] or tdcC [KPN_02294]

59. L-serine via sodium symport (periplasm)
   Sodium [periplasm] + L-Serine [periplasm] -> Sodium [cytosol] + L-Serine [cytosol]
   Genes: ygjU [KPN_03517]

60. Taurine transport via ABC system (periplasm), EC 3.6.3.36
   ATP C10H12N5O13P3 [cytosol] + H2O [cytosol] + Taurine C2H7NO3S [periplasm] -> ADP C10H12N5O10P2 [cytosol] + H+ [cytosol] + Phosphate [cytosol] + Taurine C2H7NO3S [cytosol]
   Genes: tauB [KPN_00312] and tauA [KPN_00311] and tauC [KPN_00313]

61. Shikimate transport in via proton symport (periplasm)
   H+ [periplasm] + Shikimate [periplasm] -> H+ [cytosol] + Shikimate [cytosol]
   Genes: shiA [KPN_02458]

62. Thiol:disulfide reductase (DsbC)
   Protein disulfide isomerase II (oxidized) [periplasm] + Fused thiol:disulfide interchange protein (reduced) [cytosol] -> Protein disulfide isomerase II (reduced) [periplasm] + Fused thiol:disulfide interchange protein (oxidized) [cytosol]
   Genes: dsbD [KPN_04526] and dsbC [KPN_03321]

63. Spermidine transport via ABC system (periplasm), EC 3.6.3.31
   ATP C10H12N5O13P3 [cytosol] + H2O [cytosol] + Spermidine [periplasm] -> ADP C10H12N5O10P2 [cytosol] + H+ [cytosol] + Phosphate [cytosol] + Spermidine [cytosol]
   Genes: (potA [KPN_01132] and potC [KPN_01130] and potB [KPN_01131] and potD [KPN_01129]) or (ydcT [KPN_01927] and ydcV [KPN_01925] and ydcS [KPN_01928] and ydcU [KPN_01926])

64. Thiol:disulfide reductase (DsbG)
   Fused thiol:disulfide interchange protein (reduced) [cytosol] + Periplasmic disulfide isomerase/thiol-disulphide oxidase (oxidized) [periplasm] -> Fused thiol:disulfide interchange protein (oxidized) [cytosol] + Periplasmic disulfide isomerase/thiol-disulphide oxidase (reduced) [periplasm]
   Genes: dsbD [KPN_04526] and dsbG [KPN_00649]

65. 3-phenylpropionate transport via proton symport, reversible (periplasm)
   H+ [periplasm] + Phenylpropanoate [periplasm] <-> H+ [cytosol] + Phenylpropanoate [cytosol]
   Genes: hcaT [KPN_02870]

66. Thymidine transport in via proton symport (periplasm)
   H+ [periplasm] + Thymidine C10H14N2O5 [periplasm] -> H+ [cytosol] + Thymidine C10H14N2O5 [cytosol]
   Genes: nupC [KPN_02744] or nupG [KPN_03396]

67. Thiamine transport via ABC system (periplasm)
   ATP C10H12N5O13P3 [cytosol] + H2O [cytosol] + Thiamin [periplasm] -> ADP C10H12N5O10P2 [cytosol] + H+ [cytosol] + Phosphate [cytosol] + Thiamin [cytosol]
   Genes: tbpA [KPN_00067] and yabJ [KPN_00065] and thiP [KPN_00066]

68. Sulfoacetate transport via ABC system (periplasm)
   ATP C10H12N5O13P3 [cytosol] + H2O [cytosol] + Sulfoacetate [periplasm] -> ADP C10H12N5O10P2 [cytosol] + H+ [cytosol] + Phosphate [cytosol] + Sulfoacetate [cytosol]
   Genes: ssuA [KPN_00972] and ssuC [KPN_00970] and ssuB [KPN_00969]

69. L-tryptophan reversible transport via proton symport (periplasm)
   H+ [periplasm] + L-Tryptophan [periplasm] <-> H+ [cytosol] + L-Tryptophan [cytosol]
   Genes: mtr [KPN_03569] or aroP [KPN_00116]

70. L-tyrosine reversible transport via proton symport (periplasm)
   H+ [periplasm] + L-Tyrosine [periplasm] <-> H+ [cytosol] + L-Tyrosine [cytosol]
   Genes: KPN_00537 or aroP [KPN_00116] or tyrP [KPN_02404]

71. Uracil transport in via proton symport (periplasm)
   H+ [periplasm] + Uracil [periplasm] -> H+ [cytosol] + Uracil [cytosol]
   Genes: uraA [KPN_02820]

72. Uracil transport in via proton symport (periplasm)
   H+ [periplasm] + Uracil [periplasm] <-> H+ [cytosol] + Uracil [cytosol]
   Genes: ycdG [KPN_01032]

73. L-Prolinylglycine (Pro-Gly) transport via ABC system (periplasm)
   ATP C10H12N5O13P3 [cytosol] + H2O [cytosol] + L-Prolinylglycine [periplasm] -> ADP C10H12N5O10P2 [cytosol] + H+ [cytosol] + Phosphate [cytosol] + L-Prolinylglycine [cytosol]
   Genes: dppD [KPN_03896] and dppF [KPN_03895] and dppA [KPN_03899] and dppB [KPN_03898] and dppC [KPN_03897]

74. Urea transport via facilitate diffusion (periplasm)
   Urea CH4N2O [periplasm] <-> Urea CH4N2O [cytosol]
   Genes: glpF [KPN_03485] or glpF [KPN_04010]

75. L-proline transport via ABC system (periplasm)
   ATP C10H12N5O13P3 [cytosol] + H2O [cytosol] + L-Proline [periplasm] -> ADP C10H12N5O10P2 [cytosol] + H+ [cytosol] + Phosphate [cytosol] + L-Proline [cytosol]
   Genes: proW [KPN_03009] and proV [KPN_03008] and proX [KPN_03010]

76. L-proline reversible transport via proton symport (periplasm)
   H+ [periplasm] + L-Proline [periplasm] <-> H+ [cytosol] + L-Proline [cytosol]
   Genes: proP [KPN_04503]

77. Uridine transport in via proton symport (periplasm)
   H+ [periplasm] + Uridine [periplasm] -> H+ [cytosol] + Uridine [cytosol]
   Genes: nupG [KPN_03396] or nupC [KPN_02744]

78. D-xylose transport via ABC system (periplasm)
   ATP C10H12N5O13P3 [cytosol] + H2O [cytosol] + D-Xylose [periplasm] -> ADP C10H12N5O10P2 [cytosol] + H+ [cytosol] + Phosphate [cytosol] + D-Xylose [cytosol]
   Genes: xylH [KPN_03932] and xylG [KPN_03931] and xylF [KPN_03930]

79. D-xylose transport in via proton symport (periplasm)
   H+ [periplasm] + D-Xylose [periplasm] -> H+ [cytosol] + D-Xylose [cytosol]
   Genes: KPN_02872

80. Na+/Proline-L symporter (periplasm)
   Sodium [periplasm] + L-Proline [periplasm] -> Sodium [cytosol] + L-Proline [cytosol]
   Genes: putP [KPN_01042]

81. L-valine transport via ABC system (periplasm)
   ATP C10H12N5O13P3 [cytosol] + H2O [cytosol] + L-Valine [periplasm] -> ADP C10H12N5O10P2 [cytosol] + H+ [cytosol] + Phosphate [cytosol] + L-Valine [cytosol]
   Genes: livH [KPN_03819] and livF [KPN_03816] and livJ [KPN_03822] and livG [KPN_03817] and livM [KPN_03818]

82. L-valine reversible transport via proton symport (periplasm)
   H+ [periplasm] + L-Valine [periplasm] <-> H+ [cytosol] + L-Valine [cytosol]
   Genes: brnQ [KPN_00342]

83. Xanthine transport in via proton symport (periplasm)
   H+ [periplasm] + Xanthine [periplasm] -> H+ [cytosol] + Xanthine [cytosol]
   Genes: yicE [KPN_04013]

84. Melibiose transport in via symport (periplasm)
   H+ [periplasm] + Melibiose C12H22O11 [periplasm] -> H+ [cytosol] + Melibiose C12H22O11 [cytosol]
   Genes: melB [KPN_04506]

85. Melibiose transport in via antiport (periplasm)
   H+ [periplasm] + Melibiose C12H22O11 [cytosol] -> H+ [cytosol] + Melibiose C12H22O11 [periplasm]
   Genes: sotB [KPN_01628]

86. Succinate transport via proton symport (2 H) (periplasm)
   2 H+ [periplasm] + Succinate [periplasm] -> 2 H+ [cytosol] + Succinate [cytosol]
   Genes: dctA [KPN_03878]

87. Succinate:fumarate antiporter (periplasm)
   Fumarate [periplasm] + Succinate [cytosol] <-> Fumarate [cytosol] + Succinate [periplasm]
   Genes: dcuA [KPN_04528] or dcuC [KPN_00654] or dcuB [KPN_04367]

88. Succintate transport via proton symport (3 H) (periplasm)
   3 H+ [periplasm] + Succinate [periplasm] -> 3 H+ [cytosol] + Succinate [cytosol]
   Genes: dcuA [KPN_04528] or dcuB [KPN_04367]

89. Tartrate/succinate antiporter (periplasm)
   Succinate [cytosol] + L-tartrate [periplasm] <-> Succinate [periplasm] + L-tartrate [cytosol]
   Genes: KPN_01547

90. L-threonine transport via ABC system (periplasm)
   ATP C10H12N5O13P3 [cytosol] + H2O [cytosol] + L-Threonine [periplasm] -> ADP C10H12N5O10P2 [cytosol] + H+ [cytosol] + Phosphate [cytosol] + L-Threonine [cytosol]
   Genes: livH [KPN_03819] and livF [KPN_03816] and livG [KPN_03817] and livJ [KPN_03822] and livM [KPN_03818]

91. L-threonine efflux transport via proton antiport (periplasm)
   H+ [periplasm] + L-Threonine [cytosol] -> H+ [cytosol] + L-Threonine [periplasm]
   Genes: ybiF [KPN_00842] or rhtC [KPN_04318]

92. L-threonine reversible transport via proton symport (periplasm)
   H+ [periplasm] + L-Threonine [periplasm] <-> H+ [cytosol] + L-Threonine [cytosol]
   Genes: tdcC [KPN_02294]

93. L-threonine  via sodium symport (periplasm)
   Sodium [periplasm] + L-Threonine [periplasm] -> Sodium [cytosol] + L-Threonine [cytosol]
   Genes: ygjU [KPN_03517]